Organism: Bacillus cereus (strain Q1)

Sub-pathway: CTP from UDP
Step 2 of 2: CTP synthase, gene pyrG (BCQ_5179), UniProt B9IRX1, EC 6.3.4.2
  UTP + L-glutamine + ATP + H2O = CTP + L-glutamate + ADP + phosphate + 2 H(+) [RHEA:26426]
  L-glutamine + H2O = L-glutamate + NH4(+) [RHEA:15889]
  UTP + NH4(+) + ATP = CTP + ADP + phosphate + 2 H(+) [RHEA:16597]
  Regulation: Allosterically activated by GTP, when glutamine is the substrate; GTP has no effect on the reaction when ammonia is the substrate. The allosteric effector GTP functions by stabilizing the protein conformation that binds the tetrahedral intermediate(s) formed during glutamine hydrolysis. Inhibited by the product CTP, via allosteric rather than competitive inhibition.
  Evidence for the pathway: by sequence model

Pathway: CTP biosynthesis via de novo pathway (pyrimidine metabolism) in Bacillus cereus (strain Q1).
